Automatic matches of the figure's words to Homo sapiens gene names (unchecked): CD36, IRS1, PTEN, AKT2, GSK3B

Caption: a | In normal conditions, insulin binds to the α-subunits of the insulin receptor (IR) in cardiomyocytes, which induces the phosphorylation of the IR β-subunits. This phosphorylation triggers the activation of the docking protein IR substrate 1 (IRS1), which subsequently activates phosphatidylinositol 3-kinase (PI3K) and RACβ serine/threonine-protein kinase 2 (AKT2), which has a critical role in glucose metabolism. PI3K and AKT2 activation promotes the translocation of glucose transporter 4 (GLUT4) and the free fatty acid (FFA) transporter CD36 from intracellular stores to the plasma membrane, thereby leading to increased glucose and FFA uptake. FFAs can activate the transcription factor peroxisome proliferator-activated receptor-α (PPARα), which induces the expression of multiple genes related to lipid metabolism. Increased glucose and FFA uptake increases mitochondrial oxidative metabolism to generate ATP via the tricarboxylic acid (TCA) cycle and β-oxidation, which supports myocardial contractile function. Insulin-mediated activation of AKT2 leads to inhibitory phosphorylation of glycogen synthase kinase 3β (GSK3β), which increases glycogen synthesis by glycogen synthase (GS). b| In type 2 diabetes mellitus, insulin signalling in cardiomyocytes is impaired. Signalling through the insulin-dependent glucose intake pathway is diminished, leading to increased FFA intake via CD36 and to eventual lipid accumulation. However, the excessive amount of FFA exceeds the capacity of mitochondrial respiration to generate ATP, leading to cardiomyocyte death, impaired cardiac function and lipid accumulation and toxicity. Potential therapeutic targets for metabolic disturbances that have been tested in preclinical models or in clinical studies are marked with an asterisk. HK, hexokinase; P, phosphorylation; PDK, pyruvate dehydrogenase kinase; PtdIns(4,5)P2, phosphatidylinositol (4,5)-bisphosphate; PtdIns(3,4,5)P3, phosphatidylinositol (3,4,5)-trisphosphate; PTEN, phosphatase and tensin homologue; PTP1B, protein tyrosine phosphatase 1B; TRB3, tribbles homologue 3.
Paper: Mechanisms of diabetic cardiomyopathy and potential therapeutic strategies: preclinical and clinical evidence. Yi Tan, et al. Nat Rev Cardiol. ;17(9):585-607. PMC7849055, F5
Pathway figure: Diabetic cardiomyopathy and potential therapeutic strategies: preclinical and clinical evidence
